MNXR198039: (2E,6E)-farnesyl-diphosphate diphosphate-lyase (cis-muuroladiene-forming)

Reaction: diphosphate + cis-muurola-3,5-diene = (2E,6E)-farnesyl diphosphate
Mass and charge balanced.
Compounds:
- diphosphate (MNXM11; chebi:33019), HO7P2, charge -3, SMILES [H]OP(=O)([O-])OP(=O)([O-])[O-]
- cis-muurola-3,5-diene (MNXM737405; chebi:61687), C15H24, charge 0, SMILES CC1=CC[C@@H]2C(=C1)[C@@H](C(C)C)CC[C@H]2C
- (2E,6E)-farnesyl diphosphate (MNXM1363833; chebi:175763), C15H25O7P2, charge -3, SMILES CC(C)=CCC/C(C)=C/CC/C(C)=C/COP(=O)([O-])OP(=O)([O-])[O-]
EC numbers: 4.2.3.67 (cis-muuroladiene synthase)

The same reaction in each source database:
- MetaCyc RXN-9962: (2E,6E)-farnesyl diphosphate => cis-muurola-3,5-diene + diphosphate
- Rhea 29487: (2E,6E)-farnesyl diphosphate = cis-muurola-3,5-diene + diphosphate
- ModelSEED rxn16468 ((2E,6E)-farnesyl-diphosphate diphosphate-lyase (cis-muuroladiene-forming); MxpSS1; R09626; cis-muuroladiene synthase): Farnesyldiphosphate = PPi + H+ + cis-Muurola-3,5-diene
